anonaine
organism not stated, Comparative Toxicogenomics Database, MeSH C098138

Anonaine binds to protein:
- BCL2 (PMID 29204721)
